Caulerpin
KEGG compound C17097

Properties
- Formula: C24H18N2O4
- Exact mass: 398.1267
- Mol weight: 398.41

Cross-references
- CAS: 26612-48-6
- PubChem: 96023570
- ChEBI: 80923
- KNApSAcK: C00000215
- J-GLOBAL: J423.318B
